Candidate Homo sapiens genes, from OCR of the figure and alias matching: TLR3, TLR2, TLR1, TLR6, TLR7, TLR9, ATG5, ATG7, LAP

Caption: TLRs and autophagy in innate immunity. (A) Cell wall components of Gram-positive bacteria and yeast are recognized by TLR2 whose activation triggers the association of LC3 with the phagosomal membrane and promotes phagolysosomal fusion. Phagocytosis of dead cells through recognition of surface PtdSr by Tim4 also utilizes LAP. LAP is also critical for processing and presentation of HSV antigens for MHC II by DCs. (B) Several TLRs are known to induce autophagy. (C) In pDCs, autophagy enables TLR7 recognition of cytosolic virus replication products or cytosolic viral genomes, resulting in both type I interferons and proinflammatory cytokine production (orange lines). In addition, TLR9 signaling for type I interferon production requires Atg5, possibly through the LAP-dependent signaling pathway (dotted green lines). Cytokine induction downstream of TLR9 occurs independently of Atg5 (solid line).
Paper: Autophagy and selective deployment of Atg proteins in antiviral defense. Brian Yordy, et al. Int Immunol. 2013 Jan;25(1):1-10. PMC3534236, Fig. 3
Pathway figure: Autophagy and selective deployment of Atg proteins in antiviral defense
